One subsystem of Published model iPP668, a genome-scale metabolic model of an organism that the file does not name: 2 reactions.
The model file names no subsystems; reactions are grouped by the subsystem or pathway that their identifiers have in BiGG, VMH, KEGG or MetaCyc, so a group may be only a fragment of its pathway.

1. GARFTi
   10fthf + gar => fgam + h + thf  (cytoplasm)

2. PRASCS
   5aizc + asp-L + atp <=> 25aics + adp + h + pi  (cytoplasm)

Subsystem: Purine synthesis